N(7)-methylguanine-tRNA biosynthesis in Prochlorococcus marinus subsp. pastoris (strain CCMP1986 / NIES-2087 / MED4)

Class: tRNA modification

Member: tRNA (guanine-N(7)-)-methyltransferase, gene trmB (PMM0240), UniProt Q7V350, EC 2.1.1.33
  guanosine(46) in tRNA + S-adenosyl-L-methionine = N(7)-methylguanosine(46) in tRNA + S-adenosyl-L-homocysteine [RHEA:42708]
  Evidence for the pathway: by sequence model
